L-methionine biosynthesis via salvage pathway in Kluyveromyces lactis (strain ATCC 8585 / CBS 2359 / DSM 70799 / NBRC 1267 / NRRL Y-1140 / WM37) (Yeast) (Candida sphaerica)

Class: Amino-acid biosynthesis

Sub-pathway: L-methionine from S-methyl-5-thio-alpha-D-ribose 1-phosphate
Step 1 of 6: Methylthioribose-1-phosphate isomerase, gene MRI1 (KLLA0D15455g), UniProt Q6CQP3, EC 5.3.1.23
  5-(methylsulfanyl)-alpha-D-ribose 1-phosphate = 5-(methylsulfanyl)-D-ribulose 1-phosphate [RHEA:19989]
  Location: Cytoplasm. Nucleus
  Function: Catalyzes the interconversion of methylthioribose-1-phosphate (MTR-1-P) into methylthioribulose-1-phosphate (MTRu-1-P).
  Evidence for the pathway: by sequence model
Step 2 of 6: Methylthioribulose-1-phosphate dehydratase, gene MDE1 (KLLA0E16435g), UniProt Q6CMZ9, EC 4.2.1.109
  5-(methylsulfanyl)-D-ribulose 1-phosphate = 5-methylsulfanyl-2,3-dioxopentyl phosphate + H2O [RHEA:15549]
  Cofactors: Zn(2+)
  Location: Cytoplasm
  Function: Catalyzes the dehydration of methylthioribulose-1-phosphate (MTRu-1-P) into 2,3-diketo-5-methylthiopentyl-1-phosphate (DK-MTP-1-P).
  Evidence for the pathway: by sequence model
Step 3 of 6: Enolase-phosphatase E1, gene UTR4 (KLLA0E22111g), UniProt Q6CM87, EC 3.1.3.77
  5-methylsulfanyl-2,3-dioxopentyl phosphate + H2O = 1,2-dihydroxy-5-(methylsulfanyl)pent-1-en-3-one + phosphate [RHEA:21700]
  Cofactors: Mg(2+)
  Location: Cytoplasm. Nucleus
  Evidence for the pathway: by sequence model
Step 4 of 6: Enolase-phosphatase E1, gene UTR4 (KLLA0E22111g), UniProt Q6CM87, EC 3.1.3.77
  5-methylsulfanyl-2,3-dioxopentyl phosphate + H2O = 1,2-dihydroxy-5-(methylsulfanyl)pent-1-en-3-one + phosphate [RHEA:21700]
  Cofactors: Mg(2+)
  Location: Cytoplasm. Nucleus
  Evidence for the pathway: by sequence model
